MNXR155533: Diacylglycerol acylhydrolase (18:1(9Z)/20:4(5Z,8Z,11Z,14Z))

Reaction: 1,2-Diacyl-sn-glycerol(18:1(9Z)/20:4(5Z,8Z,11Z,14Z)) (MNXM1091548) + H2O (WATER) = (5Z,8Z,11Z,14Z)-eicosatetraenoate (MNXM1107770) + 1-monoacylglycerol (18:1(9Z)) (MNXM147360)
Not balanced or not checked.
Compounds:
- 1,2-Diacyl-sn-glycerol(18:1(9Z)/20:4(5Z,8Z,11Z,14Z)) (MNXM1091548; biggM:12dgr1819Z204n6)
- H2O (WATER; mnx:WATER), H2O, charge 0, SMILES [H]O[H]
- (5Z,8Z,11Z,14Z)-eicosatetraenoate (MNXM1107770; chebi:32395), C20H31O2, charge -1, SMILES CCCCC/C=C\C/C=C\C/C=C\C/C=C\CCCC(=O)[O-]
- 1-monoacylglycerol (18:1(9Z)) (MNXM147360; biggM:mag1819Z)

The same reaction in each source database:
- BiGG DAGAH_OLE_ARA_c (Diacylglycerol acylhydrolase (18:1(9Z)/20:4(5Z,8Z,11Z,14Z))): H+ + Arachidonic acid + 1-monoacylglycerol (18:1(9Z)) = H2O H2O + 1,2-Diacyl-sn-glycerol(18:1(9Z)/20:4(5Z,8Z,11Z,14Z))
